Ptbp2 (MGI:MGI:1860489)
GO-CAM causal activity model. Organism: Mus musculus.

Annotated activities:
- Ptbp2 has mRNA binding [direct assay: PMID 10829067]
- Ptbp2 has mRNA binding; occurs in cerebral cortex [direct assay: PMID 22802532]
- Ptbp2 acts causally upstream of or within regulation of neural precursor cell proliferation [mutant phenotype: PMID 22802532]
- Ptbp2 acts causally upstream of or within mRNA splice site recognition (occurs in cerebral cortex) [mutant phenotype: PMID 22802532]
- Ptbp2 acts causally upstream of or within mRNA splice site recognition [direct assay: PMID 10829067]
- Ptbp2 has protein binding; input Nova1 [physical interaction: PMID 10829067]
Other statements:
- Ptbp2 (part of spliceosomal complex) [direct assay: PMID 10829067]